Operon: thrW
Organism: Escherichia coli K-12 MG1655
Source: RegulonDB 14.5
Location: 262871-262946, forward strand
Promoter sequences: the transcription start is the capital letter

Genes in order:
1. thrW (b0244): tRNA-Thr(CGU)

Transcription units:
- thrW, from promoter thrWp (sigma70), start -30 from thrW, sequence gccatttgattcacaaggccattgacgcatcgcccggttagttttaaccttgtccaccgtGattcacgttcgtgaacatgt; activated by Fis. Weak evidence.
